Pathway figure: Different Ways of Doing the Same: Variations in the Two Last Steps of the Purine Biosynthetic Pathway in Prokaryotes
Paper: Different Ways of Doing the Same: Variations in the Two Last Steps of the Purine Biosynthetic Pathway in Prokaryotes. Dennifier Costa Brandão Cruz, et al. Genome Biol Evol. 2019 Apr;11(4):1235-1249. PMC6486802, F1
Candidate Homo sapiens genes, from OCR of the figure and alias matching: PTPN5, ATIC

Caption: —Nomenclature and homology/analogy relationships among the proteins involved in the last two steps of the purine biosynthetic pathway. PurH is composed of two domains, IMPCH and AICARFT. The relationships of homology and analogy among the domains of PurH and other proteins are shown. PurH is shown in an inverted position to match the steps of the purine biosynthetic pathway.
